Reactions recorded in ECMDB (Escherichia coli K-12 MG1655)

Phosphoenolpyruvic acid + 2(alpha-D-Mannosyl)-D-glycerate => 2(alpha-D-Mannosyl-6-phosphate)-D-glycerate + Pyruvic acid (PMID 21988831); enzyme: b0731 and b2415 and b2416
Cyclic pyranopterin monophosphate + Copper + 2 MoaD Protein with thiocarboxylate => 5 Hydrogen ion + 2 MoaD Protein with carboxylate + Molybdopterin (PMID 21988831); enzyme: b0784 and b0785
Adenosine triphosphate + Water + L-Glutamine => ADP + L-Glutamine + Hydrogen ion + Phosphate (PMID 21988831); enzyme: b0811 and b0810 and b0809
Adenosine triphosphate + Water + Glutathione => ADP + Glutathione + Hydrogen ion + Phosphate (PMID 21988831); enzyme: b0829 and b0830 and b0831 and b0832
Adenosine triphosphate + Water + Glutathione => ADP + Glutathione + Hydrogen ion + Phosphate (PMID 21988831); enzyme: b0886 and b0887
Adenosine triphosphate + L-Cysteine + Water => ADP + Hydrogen ion + Phosphate + L-Cysteine (PMID 21988831); enzyme: b0886 and b0887
2 Hydrogen ion + Nitrate + Ubiquinol-8 => Water + Nitrite + Ubiquinone-8 + 2 Hydrogen ion (PMID 21988831); enzyme: b1465 and b1466 and b1467 and b1468
2 Hydrogen ion + Menaquinol 8 + Nitrate => Water + Menaquinone 8 + Nitrite + 2 Hydrogen ion (PMID 21988831); enzyme: b1465 and b1466 and b1467 and b1468
2 Hydrogen ion + Nitrate + Ubiquinol-8 => Water + Nitrite + Ubiquinone-8 + 2 Hydrogen ion (PMID 21988831); enzyme: b1224 and b1225 and b1226 and b1227
2 Hydrogen ion + Menaquinol 8 + Nitrate => Water + Menaquinone 8 + Nitrite + 2 Hydrogen ion (PMID 21988831); enzyme: b1224 and b1225 and b1226 and b1227
2 Hydrogen ion + Nitrate + Ubiquinol-8 => Water + Nitrite + Ubiquinone-8 + 2 Hydrogen ion (PMID 21988831); enzyme: b2203 and b2206 and b2202 and b2205 and b2204
Ubiquinol-8 + Nitrate => Ubiquinone-8 + Water + Nitrite (PMID 21988831); enzyme: b2203 and b2206 and b2202 and b2205 and b2204
2 Hydrogen ion + Menaquinol 8 + Nitrate => Water + Menaquinone 8 + Nitrite + 2 Hydrogen ion (PMID 21988831); enzyme: b2203 and b2206 and b2202
Menaquinol 8 + Nitrate => Menaquinone 8 + Water + Nitrite (PMID 21988831); enzyme: b2203 and b2206 and b2202
2 Hydrogen ion + Menaquinone 8 + Formic acid => Menaquinol 8 + Carbon dioxide + Hydrogen ion (PMID 21988831); enzyme: b1474 and b1475 and b1476
2 Hydrogen ion + Ubiquinone-8 + Formic acid => Ubiquinol-8 + Carbon dioxide + Hydrogen ion (PMID 21988831); enzyme: b1474 and b1475 and b1476
2 Hydrogen ion + Menaquinone 8 + Formic acid => Menaquinol 8 + Carbon dioxide + Hydrogen ion (PMID 21988831); enzyme: b3892 and b3893 and b3894
2 Hydrogen ion + Ubiquinone-8 + Formic acid => Ubiquinol-8 + Carbon dioxide + Hydrogen ion (PMID 21988831); enzyme: b3892 and b3893 and b3894
Adenosine triphosphate + Water + D-Alanyl-D-alanine => ADP + D-Alanyl-D-alanine + Hydrogen ion + Phosphate (PMID 21988831); enzyme: b1487 and b1486 and b1485 and b1484 and b1483
Adenosine triphosphate + Water + D-Alanyl-D-alanine => ADP + D-Alanyl-D-alanine + Hydrogen ion + Phosphate (PMID 21988831); enzyme: b3544 and b3543 and b3542 and b3541 and b3540
Adenosine triphosphate + Water + Cysteinylglycine => ADP + Cysteinylglycine + Hydrogen ion + Phosphate (PMID 21988831); enzyme: b3544 and b3543 and b3542 and b3541 and b3540
Adenosine triphosphate + Water + L-Prolinylglycine => ADP + Hydrogen ion + Phosphate + L-Prolinylglycine (PMID 21988831); enzyme: b3544 and b3543 and b3542 and b3541 and b3540
Hydrogen ion + NADH + Oxygen + Uracil => NAD + Ureidoacrylate peracid (PMID 21988831); enzyme: b1012 and b1007
(R)-3-Hydroxytetradecanoyl-[acyl-carrier protein] + Uridine diphosphate-N-acetylglucosamine <=> acyl carrier protein + UDP-3-O-(3-Hydroxymyristoyl)-N-acetylglucosamine (PMID 21988831); enzyme: b1094 and b0181
Dodecanoyl-ACP (n-C12:0ACP) + Hydrogen ion + Phosphate => acyl carrier protein + Dodecanoly-phosphate (n-C12:0) (PMID 21988831); enzyme: b1094 and b1090
Hydrogen ion + cis-hexadec-9-enoyl-[acyl-carrier protein] (n-C16:1) + Phosphate => acyl carrier protein + Hexadecanoyl-phosphate (n-C16:1) (PMID 21988831); enzyme: b1094 and b1090
Hydrogen ion + cis-octadec-11-enoyl-[acyl-carrier protein] (n-C18:1) + Phosphate => acyl carrier protein + Octadecanoyl-phosphate (n-C18:1) (PMID 21988831); enzyme: b1094 and b1090
Hydrogen ion + Phosphate + cis-tetradec-7-enoyl-[acyl-carrier protein] (n-C14:1) => acyl carrier protein + Tetradecanoyl-phosphate (n-C14:1) (PMID 21988831); enzyme: b1094 and b1090
Hydrogen ion + Myristoyl-ACP (n-C14:0ACP) + Phosphate => acyl carrier protein + Tetradecanoyl-phosphate (n-C14:0) (PMID 21988831); enzyme: b1094 and b1090
Hydrogen ion + Octadecanoyl-ACP (n-C18:0ACP) + Phosphate => acyl carrier protein + Octadecanoyl-phosphate (n-C18:0) (PMID 21988831); enzyme: b1094 and b1090
Hydrogen ion + Palmitoyl-ACP (n-C16:0ACP) + Phosphate => acyl carrier protein + Hexadecanoyl-phosphate (n-C16:0) (PMID 21988831); enzyme: b1094 and b1090
acyl carrier protein + Acetyl-CoA <=> Acetyl-ACP + Coenzyme A (PMID 21988831); enzyme: b1094 and b1091
acyl carrier protein + Malonyl-CoA <=> Coenzyme A + Malonyl-[acyl-carrier protein] (PMID 21988831); enzyme: b1094 and b1092
Dodecanoyl-ACP (n-C12:0ACP) + Glycerol 3-phosphate => 1-Dodecanoyl-sn-glycerol 3-phosphate + acyl carrier protein (PMID 21988831); enzyme: b1094 and b4041
Glycerol 3-phosphate + cis-hexadec-9-enoyl-[acyl-carrier protein] (n-C16:1) => 1-Hexadec-9-enoyl-sn-glycerol 3-phosphate + acyl carrier protein (PMID 21988831); enzyme: b1094 and b4041
Glycerol 3-phosphate + cis-octadec-11-enoyl-[acyl-carrier protein] (n-C18:1) => 1-Octadec-11-enoyl-sn-glycerol 3-phosphate + acyl carrier protein (PMID 21988831); enzyme: b1094 and b4041
Glycerol 3-phosphate + cis-tetradec-7-enoyl-[acyl-carrier protein] (n-C14:1) => 1-Tetradec-7-enoyl-sn-glycerol 3-phosphate + acyl carrier protein (PMID 21988831); enzyme: b1094 and b4041
Glycerol 3-phosphate + Myristoyl-ACP (n-C14:0ACP) => 1-Tetradecanoyl-sn-glycerol 3-phosphate + acyl carrier protein (PMID 21988831); enzyme: b1094 and b4041
Glycerol 3-phosphate + Octadecanoyl-ACP (n-C18:0ACP) => 1-Octadecanoyl-sn-glycerol 3-phosphate + acyl carrier protein (PMID 21988831); enzyme: b1094 and b4041
Glycerol 3-phosphate + Palmitoyl-ACP (n-C16:0ACP) => 1-hexadecanoyl-sn-glycerol 3-phosphate + acyl carrier protein (PMID 21988831); enzyme: b1094 and b4041
Methionine sulfoxide + Reduced Thioredoxin => Water + L-Methionine + Oxidized Thioredoxin (PMID 21988831); enzyme: b1778 and b2582
Methionine sulfoxide + Reduced Thioredoxin => Water + L-Methionine + Oxidized Thioredoxin (PMID 21988831); enzyme: b1778 and b3781
Methionine sulfoxide + Reduced Thioredoxin => Water + L-Methionine + Oxidized Thioredoxin (PMID 21988831); enzyme: b4219 and b2582
Methionine sulfoxide + Reduced Thioredoxin => Water + L-Methionine + Oxidized Thioredoxin (PMID 21988831); enzyme: b4219 and b3781
Methionine sulfoxide + Reduced Thioredoxin => Water + L-Methionine + Oxidized Thioredoxin (PMID 21988831); enzyme: b3551 and b2582
Methionine sulfoxide + Reduced Thioredoxin => Water + L-Methionine + Oxidized Thioredoxin (PMID 21988831); enzyme: b3551 and b3781
Oxoglutaric acid + Coenzyme A + NAD => Succinyl-CoA + Carbon dioxide + NADH; enzyme: 2oxoglutaratedeh-cplx
Adenosine triphosphate + an aliphatic sulfonate + Water => an aliphatic sulfonate + ADP + Phosphate + Hydrogen ion; enzyme: abc-56-cplx
D-Ribulose-1-phosphate <=> Glycolaldehyde + Dihydroxyacetone phosphate; enzyme: cplx0-7633
4,6-Dideoxy-4-oxo-dTDP-D-glucose + NADH + Hydrogen ion <=> Deoxythymidine diphosphate-L-rhamnose + NAD; enzyme: dtdprhamsynthmulti-cplx
Adenosine triphosphate + L-Serine <=> Pyrophosphate + L-Seryl-AMP; enzyme: entf-pant
(2,3-Dihydroxybenzoyl)adenylic acid + L-Seryl-AMP <=> Hydrogen ion + Enterochelin + Adenosine monophosphate; enzyme: entf-pant
Hydrogen ion + Formic acid => Carbon dioxide + Hydrogen (gas); enzyme: fhlmulti-cplx
Hydrogen ion + L-Glutamate + Adenosine triphosphate + NADPH => ADP + L-Glutamic-gamma-semialdehyde + NADP + Phosphate; enzyme: prolinemulti-cplx
5-Amino-6-(5'-phosphoribitylamino)uracil + Water => 5-amino-6-(D-ribitylamino)uracil + Phosphate; enzyme: ribophosphat-monomer
Propylene glycol + NAD <=> acetol + NADH + Hydrogen ion; enzyme: glycdeh-cplx
1-Amino-2-propanol + NAD <= Hydrogen ion + Aminoacetone + NADH; enzyme: glycdeh-cplx
S-Adenosylmethionine + precorrin-1 => S-Adenosylhomocysteine + Precorrin 2; enzyme: sirohemesyn-cplx
S-Adenosylmethionine + Uroporphyrinogen III <=> S-Adenosylhomocysteine + precorrin-1 + Hydrogen ion; enzyme: sirohemesyn-cplx
Sirohydrochlorin + Iron <=> Hydrogen ion + Siroheme; enzyme: sirohemesyn-cplx